# HYDATHODE

Organism: Arabidopsis thaliana
Source: PlantGSEA

PO:0005660 hydathode

Genes (73):
- AT2G47050 (Plant invertase/pectin methylesterase inhibitor superfamily protein)
- AT5G16500 (Protein kinase superfamily protein)
- TPS12 (terpenoid synthase 12)
- SRS5 (SHI-related sequence 5)
- CLE5 (CLAVATA3/ESR-RELATED 5)
- FTSH6 (FTSH protease 6)
- PMT1 (polyol/monosaccharide transporter 1)
- MYB99 (myb domain protein 99)
- EP3 (homolog of carrot EP3-3 chitinase)
- OFP3 (ovate family protein 3)
- AT5G54000 (2-oxoglutarate (2OG) and Fe(II)-dependent oxygenase superfamily protein)
- RD20 (Caleosin-related family protein)
- AT1G06020 (pfkB-like carbohydrate kinase family protein)
- MAP18 (microtubule-associated protein 18)
- HCC1 (electron transport SCO1/SenC family protein)
- SYP125 (syntaxin of plants 125)
- MYB119 (myb domain protein 119)
- RR1 (response regulator 1)
- AGB1 (GTP binding protein beta 1)
- AT2G19980 (CAP (Cysteine-rich secretory proteins, Antigen 5, and Pathogenesis-related 1 protein) superfamily protein)
- AT4G30830 (myosin-like protein (Protein of unknown function, DUF593))
- ABF2 (abscisic acid responsive elements-binding factor 2)
- RAD54 (DNA repair/recombination protein)
- AGP19 (arabinogalactan protein 19)
- PUM9 (pumilio 9)
- OBP1 (OBF binding protein 1)
- CLE6 (CLAVATA3/ESR-RELATED 6)
- CUL1 (cullin 1)
- RR2 (response regulator 2)
- KCO3 (Ca2+ activated outward rectifying K+ channel 3)
- AGL29 (AGAMOUS-like 29)
- RR13 (response regulator 13)
- STY2 (Lateral root primordium (LRP) protein-like protein)
- CIPK19 (CBL-interacting protein kinase 19)
- YUC8 (Flavin-binding monooxygenase family protein)
- MIPS3 (myo-inositol-1-phosphate synthase 3)
- RR12 (response regulator 12)
- OPT8 (oligopeptide transporter 8)
- ECA3 (endoplasmic reticulum-type calcium-transporting ATPase 3)
- AT5G23650 (Homeodomain-like transcriptional regulator)
- AGG2 (G-protein gamma subunit 2)
- TRO (TRAUCO)
- MYB87 (myb domain protein 87)
- AT5G35090 (uncharacterized protein)
- RRA2 (Nucleotide-diphospho-sugar transferase family protein)
- PMT2 (polyol/monosaccharide transporter 2)
- SCP2 (sterol carrier protein 2)
- PRA1.G1 (prenylated RAB acceptor 1.G1)
- RVE1 (Homeodomain-like superfamily protein)
- TPS13 (terpenoid synthase 13)
- SHI (Lateral root primordium (LRP) protein-like protein)
- MTP11 (Cation efflux family protein)
- MBD3 (methyl-CPG-binding domain 3)
- PUM18 (pumilio 18)
- GG1 (Ggamma-subunit 1)
- PUP1 (purine permease 1)
- MKK7 (MAP kinase kinase 7)
- RR20 (two-component response regulator)
- CYCD3;1 (CYCLIN D3;1)
- RMA2 (RING membrane-anchor 2)
- PTR1 (peptide transporter 1)
- AT2G33260 (Tryptophan/tyrosine permease)
- AGL72 (K-box region and MADS-box transcription factor family protein)
- PRHA (pathogenesis related homeodomain protein A)
- SGP1 (Ras-related small GTP-binding family protein)
- LYK4 (protein kinase family protein / peptidoglycan-binding LysM domain-containing protein)
- QQS (qua-quine starch)
- AGL28 (AGAMOUS-like 28)
- RR10 (response regulator 10)
- KCO5 (Ca2+ activated outward rectifying K+ channel 5)
- RAD52-1 (cobalt ion binding protein)
- AT1G80580 (Integrase-type DNA-binding superfamily protein)
- TCH2 (EF hand calcium-binding protein family)

Collection: other
